Reaction: G00595 + H2O <=> G00971 + D-Mannose
KEGG reaction R08718

Equation
G00595 + H2O <=> G00971 + D-Mannose

Compounds
H2O (C00001, H2O)
D-Mannose (C00159, C6H12O6)

Enzymes
alpha-mannosidase (EC 3.2.1.24)

Orthologs
lysosomal alpha-mannosidase (MAN2B1, LAMAN, K12311): human MAN2B1
epididymis-specific alpha-mannosidase (MAN2B2, K12312): human MAN2B2
